Regulon: FucR regulon
Organism: Bacteroides vulgatus ATCC 8482
Source: RegPrecise 3
Regulator type: Transcription factor
Regulation mode: repressor
Size: 3 genes in 1 operons
Method: comparative genomics reconstruction; positions are relative to the first gene's start codon
Biological process: Fucose utilization
Effector: Fucose
Regulator family: GntR/Others
Regulator locus tag: BVU_1374
Regulog: FucR - Bacteroidaceae

Regulated operons:
- fucR-fucI-fucP. Site: CTTTGCATCGGGACAGTTCAGCACAG at -59 (score 6.2). Genes: fucR (BVU_1374): Transcriptional regulator of fucose utilization, GntR family; fucI (BVU_1373): L-fucose isomerase (EC 5.3.1.25); fucP (BVU_1372): L-fucose permease.
